Regulator: PYG
Type: protein family
Organism: Homo sapiens
Identifier: SIGNOR-PF96
Members: PYGL, PYGB, PYGM

Targets:
- PYG (protein family) up-regulates the quantity of alpha-D-glucose 1-phosphate(2-) (small molecule) by chemical modification. PMID 3346228
- PYG (protein family) down-regulates the quantity of glycogen (small molecule) by chemical modification. PMID 3346228